Olfr710 (MGI:MGI:3030544)
GO-CAM causal activity model. Organism: Mus musculus.

Annotated activities:
- Or2d4 acts causally upstream of or within G protein-coupled receptor signaling pathway [sequence alignment: PMID 14611657]
- Or2d4 acts causally upstream of or within sensory perception of smell [sequence alignment: PMID 14611657]
- Or2d4 has olfactory receptor activity [sequence alignment: PMID 14611657]
Other statements:
- Or2d4 (located in membrane) [sequence alignment: PMID 14611657]